BCKDHA
Type: protein
Organism: Homo sapiens
Identifier: P12694
Protein name: 2-oxoisovalerate dehydrogenase subunit alpha, mitochondrial

Curated causal relations that act on it:
PPM1K (Protein phosphatase Mn(2+)-dependent 1K) up-regulates the activity of BCKDHA by dephosphorylation at Ser337 (TYRIGHHsTSDDSSA).
  Evidence (PMID 19411760; Mus musculus): BCKD is inhibited by phosphorylation of its E1alpha subunit at Ser293, which is catalyzed by BCKD kinase. During BCAA excess, phosphorylated Ser293 (pSer293) becomes dephosphorylated through the concerted inhibition of BCKD kinase and the activity of an unknown intramitochondrial phosphatase. Using unbiased, proteomic approaches, we have found that a mitochondrial-targeted phosphatase, PP2Cm, specifically binds the BCKD complex and induces dephosphorylation of Ser293 in the presence of BCKD substrates

BCKDK (Branched-chain alpha-ketoacid dehydrogenase kinase) down-regulates BCKDHA by phosphorylation at Ser337 (TYRIGHHsTSDDSSA).
  Evidence (PMID 3947057; Homo sapiens, skeletal muscle, brain, heart, kidney): Phosphorylation sites and inactivation of branched-chain alpha-ketoacid dehydrogenase isolated from rat heart, bovine kidney, and rabbit liver, kidney, heart, brain, and skeletal muscle.